HCN4
Type: protein
Organism: Homo sapiens
Identifier: Q9Y3Q4
Protein name: Potassium/sodium hyperpolarization-activated cyclic nucleotide-gated channel 4

Curated causal relations that act on it:
SRC (Proto-oncogene tyrosine-protein kinase Src) up-regulates HCN4 by phosphorylation at Tyr531 (RRQYQEKyKQVEQYM).
  Evidence (PMID 17977941; Homo sapiens): These results demonstrate that src tyrosine kinase enhances hcn4 currents by shifting their activation to more positive potentials and increasing the whole cell channel conductance as well as speeding the channel kinetics. The tyrosine residue that mediates most of src s actions on hcn4 channels is tyr531.